1,2,5,6-dibenzanthracene
Homo sapiens, Comparative Toxicogenomics Database, MeSH C026486

1,2,5,6-dibenzanthracene results in increased expression of mRNA:
- ATG4C, BCL3, CEACAM5, CP, CYB5A, CYP1A2, CYP2D6, CYP2E1, HAMP, ID2, IGF1, IGFBP1, LGALS3, MAPT, NFKBIA, PCNA, PIM1, RAD52, RECQL, SLC2A1, UBD, VAT1, VMP1 (PMID 16269432)
- IER3, LGALS1, RHOC, TIMP1 (PMID 22579512)
- AKR1C1, NQO1 (PMID 17253728)
- CYP1A1, CYP1B1 (PMID 11955671)
- FGF9 (PMID 19358281)
- FOXF2 (PMID 27322209)

1,2,5,6-dibenzanthracene results in decreased expression of mRNA:
- BCL2L1, CRABP2, DBI, ERBB2, HMGCR, NGFR, TGM2, UQCRB (PMID 16269432)
- NDC80, PAH (PMID 22579512)

1,2,5,6-dibenzanthracene results in increased activity of protein:
- AR (PMID 28803809)
- CYP1A1 (PMID 11408366)
- CYP1A2 (PMID 19362136)
- HIF1A (PMID 19502547)
- TPO (PMID 21809831)

1,2,5,6-dibenzanthracene results in increased expression of protein:
- CYP1A1 (PMID 11162773)
- CYP1B1 (PMID 11955671)

1,2,5,6-dibenzanthracene affects the localization of protein:
- AHR (PMID 19362136)

1,2,5,6-dibenzanthracene results in decreased activity of protein:
- CYP1A2 (PMID 11162773)

1,2,5,6-dibenzanthracene metabolite results in increased expression of protein:
- H2AX (PMID 31051210)

Interactions in context:
- [Benzo(a)pyrene co-treated with 1,2,5,6-dibenzanthracene] affects the expression of A2M mRNA (PMID 17690111)
- 1,2,5,6-dibenzanthracene binds to and results in increased activity of AHR protein (PMID 15997229)
- 1,2,5,6-dibenzanthracene inhibits the reaction [Tetrachlorodibenzodioxin binds to AHR protein] (PMID 3011254)
- 1,2,5,6-dibenzanthracene promotes the reaction [AHR protein results in increased expression of CYP1A1 mRNA] (PMID 21781905)
- [acenaphthene co-treated with anthracene co-treated with 1,12-benzoperylene co-treated with 1,2,5,6-dibenzanthracene co-treated with fluorene co-treated with naphthalene co-treated with phenanthrene] results in increased activity of AHR protein (PMID 17665671)
- [benz(a)anthracene co-treated with Benzo(a)pyrene co-treated with 1,2,5,6-dibenzanthracene co-treated with pyrene] results in increased activity of AHR protein (PMID 17665671)
- sulforaphane inhibits the reaction [1,2,5,6-dibenzanthracene affects the localization of AHR protein] (PMID 19362136)
- [Benzo(a)pyrene co-treated with 1,2,5,6-dibenzanthracene] affects the expression of AKR1B1 mRNA (PMID 17690111)
- [Benzo(a)pyrene co-treated with 1,2,5,6-dibenzanthracene] affects the expression of ALDOB mRNA (PMID 17690111)
- [Benzo(a)pyrene co-treated with 1,2,5,6-dibenzanthracene] affects the expression of AMACR mRNA (PMID 17690111)
- [Benzo(a)pyrene co-treated with 1,2,5,6-dibenzanthracene] affects the expression of APOC3 mRNA (PMID 17690111)
- 1,2,5,6-dibenzanthracene affects the reaction [Androgens results in increased activity of AR protein] (PMID 28377212)
- 1,2,5,6-dibenzanthracene binds to and results in increased activity of AR protein (PMID 10771140)
- [Benzo(a)pyrene co-treated with 1,2,5,6-dibenzanthracene] affects the expression of ATF3 mRNA (PMID 17690111)
- [Benzo(a)pyrene co-treated with 1,2,5,6-dibenzanthracene] affects the expression of CA3 mRNA (PMID 17690111)
- 2-oxohexyl isothiocyanate inhibits the reaction [1,2,5,6-dibenzanthracene results in increased activity of CYP1A1 protein] (PMID 19362136)
- alyssin inhibits the reaction [1,2,5,6-dibenzanthracene results in increased activity of CYP1A1 protein] (PMID 19362136)
- [Benzo(a)pyrene co-treated with 1,2,5,6-dibenzanthracene] affects the expression of CYP1A1 mRNA (PMID 17690111)
- Cadmium Chloride inhibits the reaction [1,2,5,6-dibenzanthracene results in increased activity of CYP1A1 protein] (PMID 11408366)
- [CYP1A1 protein co-treated with Trichloroepoxypropane] results in increased metabolism of 1,2,5,6-dibenzanthracene (PMID 8961944)
- EPHX1 protein promotes the reaction [CYP1A1 protein results in increased metabolism of 1,2,5,6-dibenzanthracene] (PMID 8961944)
- lead nitrate inhibits the reaction [1,2,5,6-dibenzanthracene results in increased activity of CYP1A1 protein] (PMID 11408366)
- sodium arsenite inhibits the reaction [1,2,5,6-dibenzanthracene results in increased activity of CYP1A1 protein] (PMID 11408366)
- TP53 protein affects the reaction [1,2,5,6-dibenzanthracene results in increased expression of CYP1A1 protein] (PMID 25398514)
- alyssin inhibits the reaction [1,2,5,6-dibenzanthracene results in increased activity of CYP1A2 protein] (PMID 19362136)
- [Benzo(a)pyrene co-treated with 1,2,5,6-dibenzanthracene] affects the expression of CYP1A2 mRNA (PMID 17690111)
- [CYP1A2 protein co-treated with Trichloroepoxypropane] results in increased metabolism of 1,2,5,6-dibenzanthracene (PMID 8961944)
- CYP1A2 protein results in increased metabolism of 1,2,5,6-dibenzanthracene (PMID 8638931)
- [CYP1A2 protein results in increased metabolism of 1,2,5,6-dibenzanthracene] which results in increased chemical synthesis of dibenzoanthracene-1,2-dihydrodiol (PMID 8638931)
- [CYP1A2 protein results in increased metabolism of 1,2,5,6-dibenzanthracene] which results in increased chemical synthesis of dibenzoanthracene-3,4-dihydrodiol (PMID 8638931)
- EPHX1 protein promotes the reaction [CYP1A2 protein results in increased metabolism of 1,2,5,6-dibenzanthracene] (PMID 8961944)
- sulforaphane inhibits the reaction [1,2,5,6-dibenzanthracene results in increased activity of CYP1A2 protein] (PMID 19362136)
- [Benzo(a)pyrene co-treated with 1,2,5,6-dibenzanthracene] affects the expression of CYP2B6 mRNA (PMID 17690111)
- CYP2B6 protein results in increased metabolism of 1,2,5,6-dibenzanthracene (PMID 8638931)
- [CYP2B6 protein results in increased metabolism of 1,2,5,6-dibenzanthracene] which results in increased chemical synthesis of dibenzoanthracene-3,4-dihydrodiol (PMID 8638931)
- CYP2C9 protein results in increased metabolism of 1,2,5,6-dibenzanthracene (PMID 8638931)
- [CYP2C9 protein results in increased metabolism of 1,2,5,6-dibenzanthracene] which results in increased chemical synthesis of dibenzoanthracene-3,4-dihydrodiol (PMID 8638931)
- [Benzo(a)pyrene co-treated with 1,2,5,6-dibenzanthracene] affects the expression of ECE1 mRNA (PMID 17690111)
- [Benzo(a)pyrene co-treated with 1,2,5,6-dibenzanthracene] affects the expression of FABP1 mRNA (PMID 17690111)
- [Benzo(a)pyrene co-treated with 1,2,5,6-dibenzanthracene] affects the expression of FASN mRNA (PMID 17690111)
- [Benzo(a)pyrene co-treated with 1,2,5,6-dibenzanthracene] affects the expression of FGA mRNA (PMID 17690111)
- [Benzo(a)pyrene co-treated with 1,2,5,6-dibenzanthracene] affects the expression of FGG mRNA (PMID 17690111)
- [Benzo(a)pyrene co-treated with 1,2,5,6-dibenzanthracene] affects the expression of FMO5 mRNA (PMID 17690111)
- [Benzo(a)pyrene co-treated with 1,2,5,6-dibenzanthracene] affects the expression of G6PD mRNA (PMID 17690111)
- [Benzo(a)pyrene co-treated with 1,2,5,6-dibenzanthracene] affects the expression of GCK mRNA (PMID 17690111)
- GSTA1 protein affects the metabolism of and results in decreased susceptibility to 1,2,5,6-dibenzanthracene (PMID 11673082)
- GSTM1 protein affects the metabolism of [1,2,5,6-dibenzanthracene co-treated with Glutathione] (PMID 9403173)
- [Benzo(a)pyrene co-treated with 1,2,5,6-dibenzanthracene] affects the expression of HIF1A mRNA (PMID 17690111)
- [Benzo(a)pyrene co-treated with 1,2,5,6-dibenzanthracene] affects the expression of HMGCR mRNA (PMID 17690111)
- [Benzo(a)pyrene co-treated with 1,2,5,6-dibenzanthracene] affects the expression of IGF1 mRNA (PMID 17690111)
- [Benzo(a)pyrene co-treated with 1,2,5,6-dibenzanthracene] affects the expression of IGF2 mRNA (PMID 17690111)
- [Benzo(a)pyrene co-treated with 1,2,5,6-dibenzanthracene] affects the expression of IGFBP1 mRNA (PMID 17690111)
- [Benzo(a)pyrene co-treated with 1,2,5,6-dibenzanthracene] affects the expression of MCL1 mRNA (PMID 17690111)
- [Benzo(a)pyrene co-treated with 1,2,5,6-dibenzanthracene] affects the expression of MT1E mRNA (PMID 17690111)
- [Benzo(a)pyrene co-treated with 1,2,5,6-dibenzanthracene] affects the expression of SAT1 mRNA (PMID 17690111)
- [Benzo(a)pyrene co-treated with 1,2,5,6-dibenzanthracene] affects the expression of SCD mRNA (PMID 17690111)
- [Benzo(a)pyrene co-treated with 1,2,5,6-dibenzanthracene] affects the expression of SERPINA3 mRNA (PMID 17690111)
- [Benzo(a)pyrene co-treated with 1,2,5,6-dibenzanthracene] affects the expression of SPP1 mRNA (PMID 17690111)
- TP53 protein results in increased susceptibility to 1,2,5,6-dibenzanthracene (PMID 25398514)
- [Benzo(a)pyrene co-treated with 1,2,5,6-dibenzanthracene] affects the expression of TYROBP mRNA (PMID 17690111)
- [Benzo(a)pyrene co-treated with 1,2,5,6-dibenzanthracene] affects the expression of UBE2A mRNA (PMID 17690111)

Effects on cell and tissue processes:
- 1,2,5,6-dibenzanthracene inhibits the reaction [Estradiol results in increased cell population proliferation], in MCF-7 Cells (PMID 24213142)
- 1,2,5,6-dibenzanthracene results in increased glutathione metabolic process, in Alveolar Epithelial Cells, Cell Line (PMID 29526570)
- [1,2,5,6-dibenzanthracene results in increased glutathione metabolic process] which results in decreased abundance of Glutathione, in Alveolar Epithelial Cells, Cell Line (PMID 29526570)
- [1,2,5,6-dibenzanthracene results in increased expression of FOXF2 mRNA] which results in increased ncRNA transcription, in Lung, Cell Line, Tumor (PMID 27322209)
- [[1,2,5,6-dibenzanthracene results in increased expression of FOXF2 mRNA] which results in increased ncRNA transcription] which results in increased positive regulation of cell population proliferation, in Lung, Cell Line, Tumor (PMID 27322209)
- [[1,2,5,6-dibenzanthracene results in increased expression of FOXF2 mRNA] which results in increased ncRNA transcription] which results in increased stability of YBX1 protein, in Lung, Cell Line, Tumor (PMID 27322209)
- [[[1,2,5,6-dibenzanthracene results in increased expression of FOXF2 mRNA] which results in increased ncRNA transcription] which results in increased stability of YBX1 protein] which results in increased expression of EGFR mRNA, in Lung, Cell Line, Tumor (PMID 27322209)
- 1,2,5,6-dibenzanthracene results in increased negative regulation of cell population proliferation, in Alveolar Epithelial Cells, Cell Line (PMID 29526570)
- 1,2,5,6-dibenzanthracene results in increased negative regulation of superoxide dismutase activity, in Alveolar Epithelial Cells, Cell Line (PMID 29526570)
- 1,2,5,6-dibenzanthracene promotes the reaction [Gefitinib results in increased positive regulation of apoptotic process], in Lung, Cell Line, Tumor (PMID 28652202)
- CYP1A1 protein promotes the reaction [1,2,5,6-dibenzanthracene promotes the reaction [Gefitinib results in increased positive regulation of cell death]], in Lung, Cell Line, Tumor (PMID 28652202)
- 1,2,5,6-dibenzanthracene results in increased positive regulation of execution phase of apoptosis, in Alveolar Epithelial Cells, Cell Line (PMID 29526570)
- 1,2,5,6-dibenzanthracene promotes the reaction [Gefitinib results in decreased positive regulation of mitochondrial membrane potential], in Lung, Cell Line, Tumor (PMID 28652202)
- 1,2,5,6-dibenzanthracene promotes the reaction [Gefitinib results in increased positive regulation of reactive oxygen species biosynthetic process], in Lung, Cell Line, Tumor (PMID 28652202)
- 1,2,5,6-dibenzanthracene results in increased positive regulation of reactive oxygen species biosynthetic process, in Alveolar Epithelial Cells, Cell Line (PMID 29526570)
